Pathway figure: Schematic diagram illustrating CB1R-mediated regulation of calcium-induced mitophagy and its role in promoting nerve regeneration
Paper: Targeting CB1R Rewires Ca2+-Dependent Mitophagy to Promote Nerve Regeneration. Ningning Wang, et al. Theranostics. 2025;15(17). PMC12439258, F8

Caption: Schematic diagram illustrating CB1R-mediated regulation of calcium-induced mitophagy and its role in promoting nerve regeneration. Following peripheral nerve injury, nerve tissue analysis revealed a moderate increase in extracellular calcium concentration within the injured microenvironment, accompanied by upregulation of CB1R expression (top left). Overall, CB1R-mediated regulation of calcium-dependent mitophagy plays a key role in promoting peripheral nerve regeneration (middle left). In addition, the CB1R antagonist JD5037 mimics the effects of genetic deletion and exhibits significant neuroregenerative potential in both sciatic nerve crush (SNC) and optic nerve crush (ONC) models, suggesting promising translational value (bottom left). Mechanistically (right): In control mice (Cnr1-ctrl), CB1R is upregulated in Schwann cells after injury, suppressing calcium channel opening and limiting extracellular Ca2+ influx. This inhibition impairs Ca2+-dependent mitophagy, leading to the accumulation of damaged mitochondria, reduced Schwann cell repair capacity, and delayed axonal regeneration. In contrast, in CB1R-deficient mice (Cnr1-cKO), the absence of CB1R removes the inhibitory effect on calcium channels, allowing extracellular Ca2+ to enter Schwann cells. Concurrently, CB1R deletion enhances ANT2 expression, which activates mitophagy by PINK1/Parkin pathway, thereby efficiently clearing dysfunctional mitochondria in Schwann cells and accelerating axonal regeneration
